A compound

[Properties]
- Formula: C20H27NO3
- Exact mass: 329.1991
- Mol weight: 329.43

[Classification]
- Phytochemical compounds > Alkaloids > Alkaloids derived by amination reactions > Terpenoid alkaloids

Name of this compound: Hetisine
KEGG compound C08687
Also called: Hetisan-2,11,13-triol

[Cross-references]
- CAS: 10089-23-3
- PubChem: 10880
- ChEBI: 5690
- KNApSAcK: C00001643 C00024908 C00028344
- NIKKAJI: J679.801B
